# LILRB2
Type: protein
Organism: Homo sapiens
Identifier: Q8N423
Protein name: Leukocyte immunoglobulin-like receptor subfamily B member 2

Curated causal relations that act on it:
1. sirolimus (chemical) represses the expression of LILRB2 (indirect).
  Evidence (PMID 18652845; Homo sapiens): Although RAPA downregulated ILT2, ILT3 and ILT4 expression in DC, the inhibition of T cell proliferation by RAPA-treated DC is predominantly due to the reduction of CD40, CD80 and CD86 expression rather than the propensity to generate FoxP3 expressing regulatory cells.